Equation: N(3)-fumaramoyl-(S)-2,3-diaminopropanoate + L-isoleucine + ATP = dapdiamide B + ADP + phosphate + H(+)
Left side:
- N(3)-fumaramoyl-(S)-2,3-diaminopropanoate [N3-fumaramoyl-(S)-2,3-diaminopropanoic acid zwitterion]: CHEBI:84331; formula C7H11N3O4, charge 0; SMILES NC(=O)/C=C/C(=O)NC[C@H]([NH3+])C(=O)[O-]
- L-isoleucine [L-isoleucine zwitterion]: CHEBI:58045; formula C6H13NO2, charge 0; SMILES CC[C@H](C)[C@H]([NH3+])C(=O)[O-]
- ATP [ATP(4−)]: CHEBI:30616; formula C10H12N5O13P3, charge -4; SMILES Nc1ncnc2c1ncn2[C@@H]1O[C@H](COP(=O)([O-])OP(=O)([O-])OP(=O)([O-])[O-])[C@@H](O)[C@H]1O
Right side:
- dapdiamide B [dapdiamide B zwitterion]: CHEBI:84321; formula C13H22N4O5, charge 0; SMILES CC[C@H](C)[C@H](NC(=O)[C@@H]([NH3+])CNC(=O)/C=C/C(N)=O)C(=O)[O-]
- ADP [ADP(3−)]: CHEBI:456216; formula C10H12N5O10P2, charge -3; SMILES Nc1ncnc2c1ncn2[C@@H]1O[C@H](COP(=O)([O-])OP(=O)([O-])[O-])[C@@H](O)[C@H]1O
- phosphate [hydrogenphosphate]: CHEBI:43474; formula HO4P, charge -2; SMILES O=P([O-])([O-])O
- H(+) [hydron]: CHEBI:15378; formula H, charge 1; SMILES [H+]
Reaction SMILES (left to right): NC(=O)/C=C/C(=O)NC[C@H]([NH3+])C(=O)[O-].CC[C@H](C)[C@H]([NH3+])C(=O)[O-].NC1=NC=NC2=C1N=CN2[C@@H]1O[C@H](COP(=O)([O-])OP(=O)([O-])OP(=O)([O-])[O-])[C@@H](O)[C@H]1O>>CC[C@H](C)[C@H](NC(=O)[C@@H]([NH3+])CNC(=O)/C=C/C(N)=O)C(=O)[O-].NC1=NC=NC2=C1N=CN2[C@@H]1O[C@H](COP(=O)([O-])OP(=O)([O-])[O-])[C@@H](O)[C@H]1O.O=P([O-])([O-])O.[H+]
Status: approved, chemically balanced.

Enzymes curated in Swiss-Prot (1 proteins, 1 organisms):
- Enterobacter agglomerans (Erwinia herbicola) (Pantoea agglomerans): ddaF (E2JA31; experimental; PMID:19807062)

Literature: PMID:20945916, PMID:19807062

Enzyme classification: EC 6.3.2.47, dapdiamide synthase
Cross-references: MetaCyc RXN-16292; KEGG R10943
Rhea entry RHEA:44348.
